Regulon: PerR regulon
Organism: Lactobacillus plantarum WCFS1
Source: RegPrecise 3
Regulator type: Transcription factor
Regulation mode: repressor
Size: 8 genes in 6 operons
Method: comparative genomics reconstruction; positions are relative to the first gene's start codon
Biological process: Manganese homeostasis; Oxidative stress response; Iron homeostasis
Effector: Iron ion, (Fe2+); Manganese ion, (Mn2+); Hydrogen peroxide
Regulator family: FUR
Regulator locus tag: lp_3247
Regulog: PerR - Lactobacillaceae

Regulated operons:
Operon cueO
  Site: TTAAAATAATTCTAA at -88 (score 5.6)
  cueO (lp_0355): Predicted copper oxidase
Operon pcl2-pcl1
  Site: TAATAATGATTATAA at -37 (score 5.6)
  pcl2 (lp_3360): Predicted membrane protein
  pcl1 (lp_3359): Predicted membrane protein
Operon npr
  Site: TTAGAATAATTACAA at -95 (score 5.1)
  npr (lp_2544): NADH peroxidase (EC 1.11.1.1)
Operon ybbL-ybbM
  Site: TTATAATGATTCTAA at -36 (score 6)
  ybbL (lp_3225): Predicted ABC transporter, ATP-binding protein
  ybbM (lp_3224): Predicted ABC transporter, permease protein
Operon cadA
  Site: TTAGAATCATTCTTA at -93 (score 5.4)
  cadA (lp_3327): Predicted cation-transporting ATP-ase
Operon perR
  Sites: TAGTAATGTTTCTAA at -79 (score 5); TTGGAATCCTTCTAA at -63 (score 4.8)
  perR (lp_3247): Peroxide stress response transcriptional regulator PerR, Fur family
